Caption: Metabolic pathway diagram showing symbiosis between the algal host (top) and UCYN-A (bottom). Metabolite transfers are grouped using Boolean statements wherein metabolites which must be transferred simultaneously to realize biomass synthesis are shown using an AND statement and metabolites which represent alternate trophic scenarios are shown using an OR statement. Metabolites transferred from the host are marked in cyan while metabolites transferred from UCYN-A are shown in orange. Host metabolites that must necessarily be transferred have been grouped together using an AND statement (left-most block, shown in dark grey). Metabolites IDs conforming to the BiGG database have been used.
Paper: Elucidation of trophic interactions in an unusual single-cell nitrogen-fixing symbiosis using metabolic modeling. Debolina Sarkar, et al. PLoS Comput Biol. 2021 May;17(5):e1008983. PMC8143392, F1
Pathway figure: The metabolite predicted exchanges between UCYN-A and its host
